S100A8: pathway-derived functional interactions
Reactome functional interaction network. Organism: Homo sapiens.

- S100A8 acts on [activation, same complex, shared input] IRAK1.
- S100A8 acts on [activation] CHUK, IKBKB, IKBKG, SNAP23.
- S100A8 is acted on by [expression control] RARA, RARB, RARG, STAT3.
- S100A8 is functionally linked, without direction, to [same complex, same reaction, shared input] CYBA, CYBB, NCF1, NCF2, NCF4, RAC2.
- S100A8 is functionally linked, without direction, to [same complex, shared input] BTK, IRAK2, IRAK4, LY96, MYD88, TIRAP, TLR4, TRAF6.
- S100A8 is functionally linked, without direction, to [same complex] S100A9.
- S100A8 is inhibited by (-) [inhibition] IRAK3, SIGIRR, SOCS1.